Relations of Homo sapiens sphingosine(1+) in Recon X, through Pathway Commons
These relations were computed from reaction records, so a cited paper may support only one of the underlying steps.

sphingosine(1+) is produced from N-acylsphingosine [PMID 8955159]; psychosine(1+) [PMID 8281145]; sphingosine 1-phosphate(1-) [PMID 9705349, 12815058, 17379599, 25814022, 32887262]; sphingosine-1-phosphocholine [PMID 9972865, 12069827].
sphingosine(1+) is used to produce psychosine(1+) [PMID 8281145]; sphingosine 1-phosphate(1-) [PMID 10751414].
sphingosine(1+) reacts with D-galactopyranose [PMID 8281145].